PRKX-AS1 (Homo sapiens): relations recorded in Comparative Toxicogenomics Database

PRKX-AS1 is affected by Lactic Acid [PMID 30851411]; propofol [PMID 35238236].